Increased, cardiac arrthymia
Key event 699, AOP-Wiki

Level of organisation: Organ
Organ: heart
Component: process Arrhythmias, Cardiac (D001145), action increased
Upstream events: Altered, Action Potential
Downstream events: Increased Mortality

Part of:
- Altered ion channel activity leading impaired heart function (AOP 104, as key event)